(S)-Mandelonitrile beta-D-glucoside
KEGG compound C04273

## Properties
* Formula: C14H17NO6
* Exact mass: 295.1056
* Mol weight: 295.29

## Cross-references
* PubChem: 6936
* KNApSAcK: C00034206
* NIKKAJI: J617.645C
